Organism: Homo sapiens
Source: Ramilowski location, location

Members (516):
- ABI1, ACHE, ADA, ADAM15, ADGRL1, AFDN, AGRN, AHI1, AJAP1, AJUBA, AMOT, AMOTL1, ANK2, ANK3, ANKS1B, ANO7, APBB1IP, APC, ARC, ARFGEF2, ARHGAP17, ARHGAP21, ARHGAP24, ARHGAP26, ARHGAP31, ARHGAP32, ARHGEF2, ARHGEF7, ASH1L, ATAD1, ATCAY, BAIAP2L2, BCAR1, BRSK1, BSN, CABP1, CACNG5, CACNG8, CADM1, CADM2, CADPS, CADPS2, CAMK2A, CAMK2N1, CAMSAP3, CASS4, CBLN1, CBLN3, CBLN4, CCDC85C
- CDC42BPB, CDH1, CDH5, CDHR2, CDK16, CDK5, CGN, CGNL1, CHRM1, CHRM2, CHRM3, CHRM4, CHRM5, CHRNA1, CHRNA10, CHRNA2, CHRNA3, CHRNA4, CHRNA5, CHRNA6, CHRNA7, CHRNA9, CHRNB1, CHRNB2, CHRNB3, CHRNB4, CHRND, CHRNE, CHRNG, CLCA2, CLDN1, CLDN10, CLDN11, CLDN12, CLDN14, CLDN15, CLDN16, CLDN17, CLDN18, CLDN19, CLDN2, CLDN20, CLDN22, CLDN23, CLDN24, CLDN25, CLDN3, CLDN4, CLDN5, CLDN6
- CLDN7, CLDN8, CLDN9, CLIC4, CLMP, CLSTN1, CNIH2, CNIH3, COL17A1, COLQ, CPEB1, CPLX3, CPLX4, CPT1C, CRB3, CRIPT, CTBP2, CTNNA1, CTNNA2, CTNNB1, CTNND2, CXADR, CYFIP1, CYFIP2, DACT1, DAG1, DBNL, DENND1A, DISC1, DIXDC1, DLC1, DLG1, DLG2, DLG4, DLG5, DLGAP1, DLGAP2, DLGAP3, DMD, DNAJA3, DNM2, DNMBP, DOC2A, DOK7, DPP4, DSC1, DSC2, DSC3, DSG1, DSG2
- DSG3, DSG4, DSP, DST, DTNA, DTNBP1, ECT2, EGFLAM, ENAH, EPB41L3, EPB41L5, EPCAM, EPHA2, EPHA4, ERBIN, ERC2, ESAM, EVPL, F11R, FAIM2, FARP1, FAT2, FBF1, FBLIM1, FBXO45, FER, FERMT1, FERMT2, FES, FLII, FMN1, FOCAD, FRMPD2, FRRS1L, GABBR1, GABBR2, GABRA1, GABRA2, GABRA3, GABRA4, GABRA5, GABRA6, GABRB1, GABRB2, GABRB3, GABRD, GABRE, GABRG1, GABRG2, GABRG3
- GABRP, GABRQ, GABRR1, GABRR2, GABRR3, GAD2, GAK, GAP43, GJA1, GJA10, GJA3, GJA4, GJA5, GJA8, GJA9, GJB1, GJB2, GJB3, GJB4, GJB5, GJB6, GJB7, GJC1, GJC2, GJC3, GJD2, GJD3, GJD4, GLRA1, GLRA2, GLRA3, GLRB, GOPC, GPHN, GRB7, GRIA1, GRIA2, GRIA3, GRIA4, GRID1, GRID2, GRID2IP, GRIK1, GRIK2, GRIK3, GRIK4, GRIK5, GRIN1, GRIN2A, GRIN2B
- GRIN2C, GRIN2D, GRIN3A, GRIN3B, GRIP1, GSG1L, HCK, HCRT, HOMER1, HOMER2, HOMER3, HTR3A, IGSF5, IGSF9, ILK, ITGB3, ITGB4, ITSN1, JAM2, JAM3, JAML, JCAD, JUP, KAZN, KCTD12, KCTD16, KCTD8, KIFC3, KLHL17, KRIT1, LCP1, LGI1, LGI3, LIMA1, LIMD1, LIMS1, LIMS2, LIN7A, LIN7B, LIN7C, LPP, LPXN, LRFN1, LRFN2, LRFN3, LRRC4, LRRC4B, LRRC4C, LRRC7, LRRTM1
- LRRTM2, LRRTM3, LRRTM4, LZTS1, MAGI1, MAGI2, MAGI3, MAP1B, MARVELD2, MARVELD3, MINK1, MIP, MISP, MPDZ, MPP7, MPST, MTDH, MUSK, MYZAP, NCS1, NECTIN4, NEDD9, NETO1, NEXN, NHS, NIBAN2, NLGN1, NLGN2, NLGN3, NLGN4X, NLGN4Y, NOX4, NPHP1, NPHP4, NRN1, NRXN1, NSMF, OCLN, OLFM1, OLFM2, OLFM3, OPHN1, PACSIN1, PAK1, PALLD, PALS1, PANX1, PANX2, PANX3, PARD3
- PARD3B, PARD6A, PARD6B, PARD6G, PARVA, PARVB, PARVG, PATJ, PCDH1, PCDH12, PCDH8, PCLO, PDLIM5, PDPK1, PEAK1, PECAM1, PERP, PGM5, PHACTR1, PI4K2A, PICK1, PIP5K1C, PJA2, PKN2, PKP1, PKP2, PKP3, PKP4, PLEC, PLEKHA7, PLXDC1, PNN, POPDC1, PPL, PPP1R9A, PPP1R9B, PRIMA1, PRKCG, PRKCZ, PRR7, PRRT1, PRRT2, PRUNE1, PSD3, PTK2, PTK2B, PTK7, PTPRJ, PTPRK, PTPRU
- PXN, RAB13, RAP1B, RAPSN, RASGRP2, RGS14, RHOU, RIGI, RIMBP2, RIMS1, RIMS2, RIMS3, RIMS4, RPGRIP1L, RPH3A, RPS6KB1, RUSC1, SAMD4A, SARM1, SCRIB, SDCBP, SDCCAG8, SEMA4C, SEPTIN11, SEPTIN3, SH3KBP1, SHANK1, SHANK2, SHANK3, SHC4, SHISA9, SHROOM2, SHROOM3, SIGMAR1, SIPA1L1, SLC17A6, SLC17A7, SLC17A8, SLC30A3, SNAP23, SNAP25, SNAP29, SNAPIN, SNCA, SNPH, SORBS1, SPECC1L, SRCIN1, SRGAP2, SSPN
- SSX2IP, STARD8, STX1A, STXBP5, SYMPK, SYN1, SYN2, SYNDIG1, SYNGR1, SYNGR3, SYNM, SYNPO, SYNPR, SYP, SYT11, TAMALIN, TANC1, TBC1D2, TBCD, TEK, TENM2, TES, TGFB1I1, TGFBR1, TIAM1, TJAP1, TJP1, TJP2, TJP3, TLN1, TLN2, TMEM204, TNK2, TNS1, TNS2, TNS3, TNS4, TRAF4, TRIM9, TRIP6, TRPV1, TRPV4, TULP1, UBN1, UNC13A, UNC13B, UNC13C, UTRN, VAMP1, VAMP2
- VAMP3, VAMP7, VASP, VCL, VEZT, VWC2, VWC2L, WNK4, WTIP, XIRP1, XIRP2, ZC4H2, ZFYVE21, ZNF185, ZNRF2, ZYX

Category: cell junction